Pathway: thiamine diphosphate biosynthesis
Organism: Bacillus cereus (strain AH187)

Class: Cofactor biosynthesis

Member: Phosphomethylpyrimidine synthase, gene thiC (BCAH187_A5398), UniProt B7HX62, EC 4.1.99.17
  5-amino-1-(5-phospho-beta-D-ribosyl)imidazole + S-adenosyl-L-methionine = 4-amino-2-methyl-5-(phosphooxymethyl)pyrimidine + CO + 5'-deoxyadenosine + formate + L-methionine + 3 H(+) [RHEA:24840]
  Cofactors: [4Fe-4S] cluster
  Evidence for the pathway: by sequence model
Member: Thiazole synthase, gene thiG (BCAH187_A0886), UniProt B7HWF4, EC 2.8.1.10
  [ThiS sulfur-carrier protein]-C-terminal-Gly-aminoethanethioate + 2-iminoacetate + 1-deoxy-D-xylulose 5-phosphate = [ThiS sulfur-carrier protein]-C-terminal Gly-Gly + 2-[(2R,5Z)-2-carboxy-4-methylthiazol-5(2H)-ylidene]ethyl phosphate + 2 H2O + H(+) [RHEA:26297]
  Location: Cytoplasm
  Function: Catalyzes the rearrangement of 1-deoxy-D-xylulose 5-phosphate (DXP) to produce the thiazole phosphate moiety of thiamine. Sulfur is provided by the thiocarboxylate moiety of the carrier protein ThiS. In vitro, sulfur can be provided by H(2)S.
  Evidence for the pathway: by sequence model
Member: Probable tRNA sulfurtransferase, gene thiI (BCAH187_A4782), UniProt B7HSI4, EC 2.8.1.4
  [ThiI sulfur-carrier protein]-S-sulfanyl-L-cysteine + a uridine in tRNA + 2 reduced [2Fe-2S]-[ferredoxin] + ATP + H(+) = [ThiI sulfur-carrier protein]-L-cysteine + a 4-thiouridine in tRNA + 2 oxidized [2Fe-2S]-[ferredoxin] + AMP + diphosphate [RHEA:24176]
  [ThiS sulfur-carrier protein]-C-terminal Gly-Gly-AMP + S-sulfanyl-L-cysteinyl-[cysteine desulfurase] + AH2 = [ThiS sulfur-carrier protein]-C-terminal-Gly-aminoethanethioate + L-cysteinyl-[cysteine desulfurase] + A + AMP + 2 H(+) [RHEA:43340]
  Location: Cytoplasm
  Evidence for the pathway: by sequence model

Sub-pathway: 4-methyl-5-(2-phosphoethyl)-thiazole from 5-(2-hydroxyethyl)-4-methylthiazole
Step 1 of 1: Hydroxyethylthiazole kinase, gene thiM (BCAH187_A0486), UniProt B7HT69, EC 2.7.1.50
  5-(2-hydroxyethyl)-4-methylthiazole + ATP = 4-methyl-5-(2-phosphooxyethyl)-thiazole + ADP + H(+) [RHEA:24212]
  Cofactors: Mg(2+)
  Function: Catalyzes the phosphorylation of the hydroxyl group of 4-methyl-5-beta-hydroxyethylthiazole (THZ).
  Evidence for the pathway: by sequence model

Sub-pathway: thiamine phosphate from 4-amino-2-methyl-5-diphosphomethylpyrimidine and 4-methyl-5-(2-phosphoethyl)-thiazole
Step 1 of 1: Thiamine-phosphate synthase, gene thiE (BCAH187_A0487), UniProt B7HT70, EC 2.5.1.3
  2-[(2R,5Z)-2-carboxy-4-methylthiazol-5(2H)-ylidene]ethyl phosphate + 4-amino-2-methyl-5-(diphosphooxymethyl)pyrimidine + 2 H(+) = thiamine phosphate + CO2 + diphosphate [RHEA:47844]
  2-(2-carboxy-4-methylthiazol-5-yl)ethyl phosphate + 4-amino-2-methyl-5-(diphosphooxymethyl)pyrimidine + 2 H(+) = thiamine phosphate + CO2 + diphosphate [RHEA:47848]
  4-methyl-5-(2-phosphooxyethyl)-thiazole + 4-amino-2-methyl-5-(diphosphooxymethyl)pyrimidine + H(+) = thiamine phosphate + diphosphate [RHEA:22328]
  Cofactors: Mg(2+)
  Function: Condenses 4-methyl-5-(beta-hydroxyethyl)thiazole monophosphate (THZ-P) and 2-methyl-4-amino-5-hydroxymethyl pyrimidine pyrophosphate (HMP-PP) to form thiamine monophosphate (TMP).
  Evidence for the pathway: by sequence model
